3-Ketosucrose (cpd03412) in ModelSEED biochemistry

formula C12H20O11, charge 0, mass 340.0; SMILES O=C1[C@@H](O)[C@@H](O[C@]2(CO)O[C@H](CO)[C@@H](O)[C@@H]2O)O[C@H](CO)[C@H]1O; InChIKey CUKZGOBWGGOLIQ-QRDRGOPVSA-N

Synonyms: 3'-dehydro-alpha-D-glucosyl-beta-D-fructofuranoside; 3'-dehydrosucrose; 3'-ketosucrose; 3-Dehydro-alpha-D-glucosyl-beta-D-fructofuranoside; 3-Oxosucrose; 3-dehydro-alpha-D-glucosyl beta-D-fructofuranoside; 3-dehydro-alpha-D-glucosyl-beta-D-fructofuranoside; 3-oxosucrose

KEGG C05731, G10585; MetaCyc CPD-384; ChEBI 17429

Formed in:
- FAD + Sucrose <=> FADH2 + 3-Ketosucrose (rxn00580, EC 1.1.99.13)
- Sucrose + A <=> 3-Ketosucrose + AH2 (rxn05898, EC 1.1.99.13)
- Sucrose + Acceptor <=> 3-Ketosucrose + Donor-H2 (rxn19816, EC 1.1.99.13)
- Sucrose + Sulfur-Acceptors <=> 2 H+ + 3-Ketosucrose + Donor-H2 (rxn49079)
- Sucrose + 2 Cytochromes-C-Oxidized <=> 2 H+ + 3-Ketosucrose + 2 Cytochromes-C-Reduced (rxn60384)
Consumed in:
- H2O + 3-Ketosucrose => D-Fructose + 3-dehydro-alpha-D-glucose (rxn17760, EC 3.2.1.-)
- H2O + 3-Ketosucrose => 3-dehydro-alpha-D-glucose + beta-D-Fructose (rxn35676, EC 3.2.1.-)